Text mining of the figure suggests these Homo sapiens genes: GC, CA1, CAT

Caption: Chemotactic signaling pathway in sea urchin sperm. Resact, the chemoattractant peptide, binds to receptor GC and, thereby, stimulates the rapid synthesis of cGMP. The ensuing surge in cGMP opens K+-selective cyclic nucleotide–gated (CNGK) (; ; ) channels to produce a brief hyperpolarization of the cell membrane. This hyperpolarization activates two other signaling components: an NHE and a hyperpolarization-activated cyclic nucleotide–gated (HCN) channel (; ). NHE activity causes a rapid alkalinization of the cytosol (; ). Upon opening of HCN channels, the ensuing Na+ inward current depolarizes the cell and leads to the opening of voltage-dependent Ca2+ channels (Cav). Recovery from stimulation involves restoration of resting [Ca2+]i by a Na+–Ca2+–K+ exchanger (NCKX) () and hydrolysis of cGMP by a phosphodiesterase (PDE) (). The physiological role of a soluble adenylate cyclase (not depicted) () and of the second messenger cAMP is not known.
Paper: 100 years of sperm chemotaxis. U.B. Kaupp. J Gen Physiol. 2012 Dec;140(6):583-586. PMC3514733, F1
Pathway figure: Chemotactic signaling pathway in sperm
